Scheme of pathway induced by pristimerin
Pristimerin induces apoptosis and autophagy via activation of ROS/ASK1/JNK pathway in human breast cancer in vitro and in vivo. Qun Zhao, et al. Cell Death Discov. 2019;5:125. PMC6680048, Fig. 8

Possible Homo sapiens genes, matched automatically to the figure's text: MAPK8, MAPK10, DBF4, MAPK9
